Organism: Oenococcus oeni (strain ATCC BAA-331 / PSU-1)

Sub-pathway: (S)-tetrahydrodipicolinate from L-aspartate
Step 3 of 4: 4-hydroxy-tetrahydrodipicolinate synthase, gene dapA (OEOE_0774), UniProt Q04FS1, EC 4.3.3.7
  L-aspartate 4-semialdehyde + pyruvate = (2S,4S)-4-hydroxy-2,3,4,5-tetrahydrodipicolinate + H2O + H(+) [RHEA:34171]
  Location: Cytoplasm
  Function: Catalyzes the condensation of (S)-aspartate-beta-semialdehyde [(S)-ASA] and pyruvate to 4-hydroxy-tetrahydrodipicolinate (HTPA).
  Evidence for the pathway: by sequence model

Sub-pathway: LL-2,6-diaminopimelate from (S)-tetrahydrodipicolinate (acetylase route)
Step 1 of 3: 2,3,4,5-tetrahydropyridine-2,6-dicarboxylate N-acetyltransferase, gene dapH (OEOE_0772), UniProt Q04FS3, EC 2.3.1.89
  (S)-2,3,4,5-tetrahydrodipicolinate + acetyl-CoA + H2O = L-2-acetamido-6-oxoheptanedioate + CoA [RHEA:13085]
  Function: Catalyzes the transfer of an acetyl group from acetyl-CoA to tetrahydrodipicolinate.
  Evidence for the pathway: by sequence model
Step 3 of 3: N-acetyldiaminopimelate deacetylase, gene OEOE_0773, UniProt Q04FS2, EC 3.5.1.47
  N-acetyl-(2S,6S)-2,6-diaminopimelate + H2O = (2S,6S)-2,6-diaminopimelate + acetate [RHEA:20405]
  Function: Catalyzes the conversion of N-acetyl-diaminopimelate to diaminopimelate and acetate.
  Evidence for the pathway: by sequence model

Pathway: L-lysine biosynthesis via DAP pathway (amino-acid biosynthesis) in Oenococcus oeni (strain ATCC BAA-331 / PSU-1).
